Pathway figure: Comparative pathway networks of cyclic genes in mouse, chicken and zebrafish
Paper: Evolutionary plasticity of segmentation clock networks. Aurélie J. Krol, et al. Development. 2011 Jul 1;138(13):2783-2792. PMC3109603, Fig. 7
Possible Homo sapiens genes, matched automatically to the figure's text: DKK1, AXIN2, DACT1, NKD1, NUP37, DUSP14, DUSP4, DUSP1, DUSP2, DUSP6, HES1, HES5, ID1, SP5, TNFRSF19, HEY1, NRARP

Caption: Comparative pathway networks of cyclic genes in mouse, chicken and zebrafish. Schematic description of one PSM cell interacting with its neighbor, showing the candidate cyclic genes in the Notch, FGF and Wnt signaling pathways identified from (A) mouse, (B) chicken and (C) zebrafish. Cyclic mRNAs and proteins are color-coded according to their association with the Notch (blue), FGF (orange) and Wnt (magenta) signaling pathways (based on published literature). Dashed lines indicate regulatory interactions based on literature.
